EC 1.5.3.17: non-specific polyamine oxidase

Other names: polyamine oxidase
Class: Oxidoreductases (EC 1.-.-.-) > Acting on the CH-NH group of donors (EC 1.5.-.-) > With oxygen as acceptor (EC 1.5.3.-)
Reaction catalysed:
- spermine + O2 + H2O = 3-aminopropanal + spermidine + H2O2
- spermidine + O2 + H2O = 3-aminopropanal + putrescine + H2O2
- N(1)-acetylspermine + O2 + H2O = 3-acetamidopropanal + spermidine + H2O2
- N(1)-acetylspermidine + O2 + H2O = 3-acetamidopropanal + putrescine + H2O2
Rhea reactions: N(1)-acetylspermine + O2 + H2O = 3-acetamidopropanal + spermidine + H2O2 (RHEA:25800); spermine + O2 + H2O = 3-aminopropanal + spermidine + H2O2 (RHEA:25804); spermidine + O2 + H2O = 3-aminopropanal + putrescine + H2O2 (RHEA:25808); N(1)-acetylspermidine + O2 + H2O = 3-acetamidopropanal + putrescine + H2O2 (RHEA:25812); N(8)-acetylspermidine + O2 + H2O = 4-acetamidobutanal + propane-1,3-diamine + H2O2 (RHEA:25972)
Comments:
- The non-specific polyamine oxidases may differ from each other considerably.
- The enzyme from Saccharomyces cerevisiae shows a rather broad specificity and also oxidizes N(8)-acetylspermidine.
- The enzyme from Ascaris suum shows high activity with spermine and spermidine, but also oxidizes norspermine.
- The enzyme from Arabidopsis thaliana shows high activity with spermidine, but also oxidizes other polyamines.
- The specific polyamine oxidases are classified as EC 1.5.3.13, EC 1.5.3.14, EC 1.5.3.15 and EC 1.5.3.16.
- Formerly EC 1.5.3.11.
Cofactors recorded on its proteins: FAD (3)
Pathways recorded on its proteins:
- Amine and polyamine degradation; spermine degradation (2)
- Amine and polyamine degradation; spermidine degradation (1)

Swiss-Prot proteins (3 in 2 organisms):
- Arabidopsis thaliana (Mouse-ear cress): PAO1 (Q9FNA2), PAO3 (Q9LYT1)
- Saccharomyces cerevisiae (strain ATCC 204508 / S288c) (Baker's yeast): FMS1 (P50264)
